MNXR104976: Tetracycline exchange

Reaction: tetracycline (MNXM97613) [side 1] = tetracycline (MNXM97613) [side 2]
Mass and charge balanced. Transport between compartments.
Compounds:
- tetracycline (MNXM97613; chebi:77932), C22H24N2O8, charge 0, SMILES C[NH+](C)[C@@H]1C([O-])=C(C(N)=O)C(=O)[C@@]2(O)C(O)=C3C(=O)C4=C(C=CC=C4O)[C@@](C)(O)[C@H]3C[C@@H]12

The same reaction in each source database:
- BiGG EX_ttrcyc_e (Tetracycline exchange): Tetracycline [model boundary] = Tetracycline [extracellular]
- BiGG TTRCYCtex (Tetracycline transport via diffusion (extracellular to periplasm)): Tetracycline [periplasm] = Tetracycline [extracellular]
- MetaCyc TRANS-RXN-391: tetracycline [inside] => tetracycline [outside]
- Rhea 35239: tetracycline(in) = tetracycline(out)
